LAPTM4/LAPTM5 transporter
Organism: Homo sapiens
Source: UniProt family, family

Members (3):
- LAPTM4A, LAPTM4B, LAPTM5